The DUF2232 (DUF2232) Family (TC 9.B.263)
=========================================

Transporter Classification Database family. Class 9: Incompletely Characterized Transport Systems; subclass 9.B: Putative transport proteins.

The DUF2232 (DUF2232) Family

These proteins are of about 320 aas and have 8 TMSs in an apparent 4 + 4 arrangement. Some of the homologs are designated YybS in the NCBI database.